Pathway figure: Metabolism and transport of acetaminophen in the liver at highly toxic doses
Paper: PharmGKB summary: Pathways of acetaminophen metabolism at the therapeutic versus toxic doses. Liudmila L. Mazaleuskaya, et al. Pharmacogenet Genomics. ;25(8):416-426. PMC4498995, Figure 2
Possible Homo sapiens genes, matched automatically to the figure's text: UGT1A9, UGT2B15, UGT1A6, UGT1A1, CYP1A2, SULT1A1, CYP2E1, SULT2A1, GSTM1, GSTP1, GSTT1, ABCC2, ABCG2, ABCC4, ABCC3

Caption: Metabolism and transport of acetaminophen in the liver at highly toxic doses. After ingestion of highly toxic doses of acetaminophen, glucuronidation and sulfation pathways get saturated and higher portion of the drug gets oxidized and excreted unchanged. Excess NAPQI depletes glutathione stores causing liver injury. Administration of NAC provides an exogenous source of glutathione that will neutralize NAPQI and prevent further hepatotoxicity. Enzymes playing a major role in the corresponding pathway are denoted with a star. APAP, acetaminophen; APAP gluc, acetaminophen glucuronide; APAP-cys, acetaminophen cysteine; NAPQI, N-acetyl-p-benzoquinone imine; NAC, N-acetylcysteine. A fully interactive version is available online at http://www.pharmgkb.org/pathway/PA166117881.
